ZNF114: innate immunity interactions
Curated in InnateDB. Organism: Homo sapiens.

ZNF114 interacts with CBX5 (physical association). anti tag coimmunoprecipitation, epithelial cell, embryonic kidney cell line, PMID 26186194
ZNF114 interacts with CUEDC1 (physical association). anti tag coimmunoprecipitation, epithelial cell, embryonic kidney cell line, PMID 26186194
ZNF114 interacts with PPP2CA (physical association). anti tag coimmunoprecipitation, epithelial cell, embryonic kidney cell line, PMID 26186194
ZNF114 interacts with PPP2R1A (physical association). anti tag coimmunoprecipitation, epithelial cell, embryonic kidney cell line, PMID 26186194
ZNF114 interacts with PPP2R1B (physical association). anti tag coimmunoprecipitation, epithelial cell, embryonic kidney cell line, PMID 26186194
ZNF114 interacts with PPP2R2C (physical association). anti tag coimmunoprecipitation, epithelial cell, embryonic kidney cell line, PMID 26186194
ZNF114 interacts with TRIM28 (physical association). anti tag coimmunoprecipitation, epithelial cell, embryonic kidney cell line, PMID 26186194